Pathway figure: Diagram of P53 signaling pathway with overlaid molecular activity prediction after heat stress
Paper: A Model of Exposure to Extreme Environmental Heat Uncovers the Human Transcriptome to Heat Stress. Abderrezak Bouchama, et al. Sci Rep. 2017;7:9429. PMC5573409, F4
Candidate Homo sapiens genes, from OCR of the figure and alias matching: PML, 100187907, AR

Caption: Diagram of P53 signaling pathway with overlaid molecular activity prediction after heat stress. Diagram of canonical P53 signaling pathway showing up (red) and down (green) regulated genes immediately after heat stress (T1) (a), and one hour after heat stress (T2) (b) along with predictions on biological function. Cell survival and glycolysis (colored orange) are predicted to be increased, while apoptosis, autophagy, senescence, DNA repair, and mitochondrial respiration (colored blue) are predicted to be decreased at both time points. Cell cycle progression is predicted to be increased at T2 only after heat stress (b). The pathway and the molecular activity prediction analyses were generated through the use of QIAGEN’s Ingenuity Pathway Analysis (IPA®, QIAGEN Redwood City, www.qiagen.com/ingenuity).
